Reaction: S-Adenosyl-L-methionine + Avermectin B2a aglycone <-> S-Adenosyl-L-homocysteine + Avermectin A2a aglycone (SABIO-RK)